Caption: MPG DNA glycosylase initiated base excision repair pathway. (A) Outline of base excision repair subpathways, initiated by MPG DNA glycosylase, acting on two different damaged bases in DNA: εA (full circle) and Hx (full triangle). The structures of the lesions are presented. (B) Outline of the DNA repair assay. A radiolabeled synthetic short double-stranded DNA carrying a site-specific lesion (marked by a full square) was incubated with a protein extract. The action of MPG followed by alkali treatment caused a nick at the lesion site (Hx or εA), which enabled subsequent quantification of reaction products by polyacrylamide gel electrophoresis under denaturing conditions and phosphorimaging. Asterisks represent the radiolabeled DNA terminus.
Paper: Enzymatic MPG DNA repair assays for two different oxidative DNA lesions reveal associations with increased lung cancer risk. Yael Leitner-Dagan, et al. Carcinogenesis. 2014 Dec;35(12):2763-2770. PMC4303808, F1
Pathway figure: MPG DNA glycosylase initiated base excision repair pathway
